Subunit: YWHAB
Organism: Homo sapiens

Complexes listed under this subunit:
1. ESR1 x3, YWHAB x2 [PDB; PDB:5n10]
2. CFTR x2, YWHAB x4 [PDB; PDB:6hep]
3. YWHAB x2, MLXIPL x2 [PDB; PDB:6ygj]
4. YWHAB x2 [PDB; PDB:8eqh, PDB:4dnk, PDB:6byk, PDB:6a5q, PDB:2bq0, PDB:8eq8]